cholesteryl 3-beta-D-xyloside (cpd39735) in ModelSEED biochemistry

formula C32H54O5, charge 0; SMILES CC(C)CCC[C@@H](C)[C@H]1CC[C@H]2[C@@H]3CC=C4C[C@@H](O[C@@H]5OC[C@@H](O)[C@H](O)[C@H]5O)CC[C@]4(C)[C@H]3CC[C@]12C; InChIKey UOCVCGQIJOLRSA-INKJFGPASA-N

Synonyms: beta-D-xylosyl cholesterol; cholesteryl xyloside; xylosyl cholesterol

ChEBI 189067

Formed in:
- Cholesterol + a beta-D-xylosyl-(1<->1')-N-acylsphing-4-enine <=> cholesteryl 3-beta-D-xyloside + an N-acylsphing-4-enine (rxn56884)
- Cholesterol + beta-D-xylosyl-(1<->1')-N-(9Z-octadecenoyl)-sphing-4-enine <=> cholesteryl 3-beta-D-xyloside + N-(9Z-octadecenoyl)-sphing-4-enine (rxn56887)